Organism: Homo sapiens

Complexes listed under this subunit:
- [this subunit] x2 [PDB; PDB:2yko, PDB:2ykp, PDB:2ykq, PDB:2w7a, PDB:6fia]

Subunit: L1RE1